A compound

Properties:
  Formula: C12H18N2O5
  Exact mass: 270.1216
  Mol weight: 270.28

Classification:
  Phytochemical compounds > Others > Others > Others
  Natural toxins > Phytotoxins > Others > Others

Name of this compound: Hypoglycin B
KEGG compound C08280
Also called: Hypoglycine B; L-gamma-Glutamyl-L-hypoglycin

Cross-references:
  CAS: 502-37-4
  PubChem: 10478
  KNApSAcK: C00001360
  NIKKAJI: J6.198K
